Kinetic measurements of one enzymatic reaction
Helianthus annuus: acetyl-CoA C-acyltransferase (EC 2.3.1.16), Q6W6X6. Source: Glyoxysomal acetoacetyl-CoA thiolase and 3-oxoacyl-CoA thiolase from sunflower cotyledons (PMID 11925043).
  reverse direction; tissue cotyledon; recombinant; pH 8.9; Km(3-Oxopalmitoyl-CoA) 6e-06 M, kcat/Km(3-Oxopalmitoyl-CoA) 2.485e+07 M^-1 s^-1, concentration(Coenzyme A) 0.00024 M
Rattus norvegicus: acetyl-CoA C-acyltransferase (EC 2.3.1.16), Acaa1b (P07871). Source: Comparison of the stability and substrate specificity of purified peroxisomal 3-oxoacyl-CoA thiolases A and B from rat liver (PMID 10064897).
  reverse direction; tissue liver; rate law Michaelis-Menten; pH 8, 37 °C; concentration(3-Oxopalmitoyl-CoA) 0 to 1e-05 M, Km(3-Oxopalmitoyl-CoA) 6.7e-06 M, Vmax 0.00026 katal g^-1, concentration(Coenzyme A) 2e-05 M
  reverse direction; tissue liver; rate law Michaelis-Menten; pH 8, 37 °C; Km(Coenzyme A) 5.9e-06 M, concentration(3-Oxopalmitoyl-CoA) 1e-05 M, concentration(Coenzyme A) 0 to 2e-05 M
Rattus norvegicus: acetyl-CoA C-acyltransferase (EC 2.3.1.16), Scp2 (P11915). Source: Substrate specificities of 3-oxoacyl-CoA thiolase A and sterol carrier protein 2/3-oxoacyl-CoA thiolase purified from normal rat liver peroxisomes. Sterol carrier protein 2/3-oxoacyl-CoA thiolase is involved in the metabolism of 2-methyl-branched fatty acids and bile acid intermediates (PMID 9325339).
  reverse direction; tissue liver; rate law Michaelis-Menten; pH 8, 25 °C; Vmax 0.0003467 katal g^-1, concentration(3-Oxopalmitoyl-CoA) 0 to 1e-05 M, concentration(Coenzyme A) 2e-05 M, Km(3-Oxopalmitoyl-CoA) 4e-06 M
  reverse direction; tissue liver; rate law Michaelis-Menten; pH 8, 25 °C; concentration(3-Oxopalmitoyl-CoA) 1e-05 M, Km(Coenzyme A) 1.12e-05 M, concentration(Coenzyme A) 0 to 2e-05 M
Rattus norvegicus: acetyl-CoA C-acyltransferase (EC 2.3.1.16), Acaa1a (P21775). Source: Substrate specificities of 3-oxoacyl-CoA thiolase A and sterol carrier protein 2/3-oxoacyl-CoA thiolase purified from normal rat liver peroxisomes. Sterol carrier protein 2/3-oxoacyl-CoA thiolase is involved in the metabolism of 2-methyl-branched fatty acids and bile acid intermediates (PMID 9325339).
  reverse direction; tissue liver; rate law Michaelis-Menten; pH 8, 25 °C; concentration(Coenzyme A) 0 to 2e-05 M, concentration(3-Oxopalmitoyl-CoA) 1e-05 M, Km(Coenzyme A) 4.5e-06 M
  reverse direction; tissue liver; rate law Michaelis-Menten; pH 8, 25 °C; Km(3-Oxopalmitoyl-CoA) 7.8e-06 M, concentration(Coenzyme A) 2e-05 M, Vmax 0.0002383 katal g^-1, concentration(3-Oxopalmitoyl-CoA) 0 to 1e-05 M

Reaction: Acetyl-CoA + Myristoyl-CoA <-> Coenzyme A + 3-Oxopalmitoyl-CoA (SABIO-RK)